# PBX1-PBXIP1 complex

Organism: Homo sapiens
Source: CORUM
Cell line: fetal liver-hematopoietic cells
Purification: two hybrid; pull down
Reference: PMID 10825160

It was demonstrated that HPIP interacts with PBX1 invivo and, moreover, that it prevents the binding of PBX1-HOXcomplexes to consensus DNA binding sites. (PMID:10825160)

Subunits (2):
- PBX1 (PBX homeobox 1): Pre-B-cell leukemia transcription factor 1
- PBXIP1 (PBX homeobox interacting protein 1): Pre-B-cell leukemia transcription factor-interacting protein 1

Synonyms: PBX1-HPIP complex
Functions: transcription corepressor activity
